Curated chemical-gene interactions, Comparative Toxicogenomics Database
Organism: Oryctolagus cuniculus

Interactions in context:
- the compound inhibits the reaction [ABCC2 protein affects the transport of estradiol-17 beta-glucuronide] (PMID 9614209)

Compound: verlukast (MeSH C059141)
